Ackr4
Organism: Mus musculus
Protein name: Atypical chemokine receptor 4

Ligands in cell-cell communication lists:
1. Ccl11 (Eotaxin): listed by Baccin 2020, Cain 2020, CellTalkDB, ConnectomeDB2025, LIANA mouse consensus, NicheNet v1, OmniPath ligrecextra, Skelly 2018, Yuzwa 2016; inferred from the human pair; predicted; stimulation; Chemokine; secreted ligand; curators' verdict: incorrect; PMID 10734104, 9364936, 16189514, 9405404, 26740381
2. Ccl25 (C-C motif chemokine 25): listed by Baccin 2020, Cain 2020, CellChatDB v2, CellTalkDB, LIANA mouse consensus, NicheNet v1, OmniPath ligrecextra, Skelly 2018, Yuzwa 2016; CCL signalling; secreted signaling; KEGG: mmu04060; stimulation; Chemokine; secreted ligand; curators' verdict: incorrect; PMID 25521433, 29760193, 19383822, 10706668, 23341447, 22633458
3. Ccl19 (C-C motif chemokine 19): listed by Baccin 2020, Cain 2020, CellChatDB v2, CellTalkDB, ConnectomeDB2025, NicheNet v1, OmniPath ligrecextra, Yuzwa 2016; CCL signalling; secreted signaling; KEGG: mmu04060; inferred from the human pair; stimulation; Chemokine; secreted ligand; curators' verdict: incorrect; PMID 11981810, 23341447, 32480426, 10706668, 22633458, 16189514
4. Cxcl13 (C-X-C motif chemokine 13): listed by Baccin 2020, Cain 2020, CellTalkDB, LIANA mouse consensus, NicheNet v1, OmniPath ligrecextra, Skelly 2018, Yuzwa 2016; predicted; Chemokine; secreted ligand; curators' verdict: not expressed; PMID 24218476, 10706668, 22633458, 706668
5. Ccl5 (C-C motif chemokine 5): listed by Baccin 2020, Cain 2020, CellTalkDB, LIANA mouse consensus, NicheNet v1, Skelly 2018, Yuzwa 2016; predicted; Chemokine; secreted ligand; curators' verdict: incorrect; PMID 21056554, 9469451
6. Ccl7 (C-C motif chemokine 7): listed by Baccin 2020, Cain 2020, ConnectomeDB2025, NicheNet v1, OmniPath ligrecextra, Skelly 2018, Yuzwa 2016; inferred from the human pair; predicted; stimulation; Chemokine; secreted ligand; curators' verdict: incorrect; PMID 10734104, 9364936, 16189514, 9405404, 26740381
7. Ccl2 (C-C motif chemokine 2): listed by Cain 2020, ConnectomeDB2025, LIANA mouse consensus, NicheNet v1, Skelly 2018, Yuzwa 2016; inferred from the human pair; predicted; PMID 10734104
8. Ccl21a (C-C motif chemokine 21a): listed by Baccin 2020, Cain 2020, CellChatDB v2, NicheNet v1, OmniPath ligrecextra; CCL signalling; secreted signaling; KEGG: mmu04060; stimulation; Chemokine; secreted ligand; curators' verdict: incorrect; PMID 10706668, 23341447, 22633458, 16713569
9. Ccl8 (C-C motif chemokine 8): listed by Cain 2020, CellChatDB v2, ConnectomeDB2025, NicheNet v1, Yuzwa 2016; CCL signalling; secreted signaling; KEGG: mmu04060; inferred from the human pair; predicted; PMID 10734104
10. Ccl12 (C-C motif chemokine 12): listed by Baccin 2020, LIANA mouse consensus, NicheNet v1, OmniPath ligrecextra; predicted; Chemokine; secreted ligand; curators' verdict: not expressed; PMID 10734104, 9364936, 16189514, 9405404
11. Ccl21b (C-C motif chemokine 21b): listed by CellChatDB v2, ConnectomeDB2025, LIANA mouse consensus, OmniPath ligrecextra; CCL signalling; secreted signaling; KEGG: mmu04060; inferred from the human pair; stimulation; PMID 23341447, 32480426, 10706668, 22633458, 16713569
12. Ccl1 (C-C motif chemokine 1): listed by CellChatDB v2, LIANA mouse consensus, OmniPath ligrecextra; CCL signalling; secreted signaling; KEGG: mmu04060; stimulation
13. Ccl20 (C-C motif chemokine 20): listed by ConnectomeDB2025, LIANA mouse consensus; PMID 32480426, 32533638
14. Ccl28 (C-C motif chemokine 28): listed by NicheNet v1, Yuzwa 2016; predicted
15. Ccl3 (C-C motif chemokine 3): listed by NicheNet v1, Yuzwa 2016; predicted
16. Ccl4 (C-C motif chemokine 4): listed by NicheNet v1, Yuzwa 2016; predicted
17. CCL13: listed by Yuzwa 2016
18. CCL14: listed by Yuzwa 2016
19. CCL21: listed by Yuzwa 2016
20. CCL3L1: listed by Yuzwa 2016
21. CCL3L3: listed by Yuzwa 2016
22. Ccl21: listed by CellChatDB v2; CCL signalling; secreted signaling; KEGG: mmu04060
23. Ccl21d: listed by CellChatDB v2; CCL signalling; secreted signaling; KEGG: mmu04060
24. Ccl21e: listed by CellChatDB v2; CCL signalling; secreted signaling; KEGG: mmu04060
25. Ccl21f: listed by CellChatDB v2; CCL signalling; secreted signaling; KEGG: mmu04060
26. Ccl22 (C-C motif chemokine 22): listed by ConnectomeDB2025; inferred from the human pair; PMID 32480426
27. Ccl27a: listed by Yuzwa 2016
28. Gm13306: listed by NicheNet v1; predicted
29. Gm2023: listed by LIANA mouse consensus